Lipoprotein biosynthesis (signal peptide cleavage) in Borrelia recurrentis (strain A1)

Class: Protein modification

Member: Lipoprotein signal peptidase, gene lspA (BRE_476), UniProt B5RRS4, EC 3.4.23.36
  Release of signal peptides from bacterial membrane prolipoproteins. Hydrolyzes -Xaa-Yaa-Zaa-|-(S,diacylglyceryl)Cys-, in which Xaa is hydrophobic (preferably Leu), and Yaa (Ala or Ser) and Zaa (Gly or Ala) have small, neutral side chains.
  Location: Cell inner membrane; Multi-pass membrane protein
  Function: This protein specifically catalyzes the removal of signal peptides from prolipoproteins.
  Evidence for the pathway: by sequence model
